L-xylopyranose (cpd36633) in ModelSEED biochemistry

formula C5H10O5, charge 0; SMILES OC1OC[C@H](O)[C@@H](O)[C@@H]1O; InChIKey SRBFZHDQGSBBOR-CZBDKTQLSA-N

MetaCyc L-xylopyranose

Formed in:
- C11476 <=> L-xylopyranose (rxn44890)
Consumed in:
- NADP + L-xylopyranose <=> NADPH + H+ + L-Xylono-1,4-lactone (rxn46421, EC 1.1.1.113)